CD68 (CD68 molecule)
Signalling relations curated in SPIKE. Organism: Homo sapiens.

Upstream: SPI1 regulates (effect not stated) CD68 by transcription regulation [O'Reilly 2003, PMID 12676954]